mipafox
Mus musculus, Comparative Toxicogenomics Database, MeSH C005238

Mipafox results in decreased activity of protein:
- Ache, Pnpla6 (PMID 24395470)

Interactions in context:
- [Paraoxon co-treated with mipafox] results in decreased activity of PNPLA6 protein (PMID 19620706)
